Organism: Homo sapiens
Type: enzyme
EC: 2.4.1.17
Location: Membrane; Single-pass type I membrane protein (Potential)
General function: Involved in transferase activity, transferring hexosyl groups
Specific function: UDP-glucuronosyltransferases catalyze phase II biotransformation reactions in which lipophilic substrates are conjugated with glucuronic acid to increase water solubility and enhance excretion. They are of major importance in the conjugation and subsequent elimination of potentially toxic xenobiotics and endogenous compounds (By similarity).
Domains: UDPGT (PF00201)

## Reactions
Uridine diphosphate glucuronic acid + acceptor = Uridine 5'-diphosphate + acceptor beta-D-glucuronoside (experimental data)
reaction R01383 (experimental data)
reaction R02358 (experimental data)
reaction R02389 (experimental data)
reaction R02478 (experimental data)
reaction R02502 (experimental data)
all-trans-Retinoic acid + Uridine diphosphate glucuronic acid = Retinoyl b-glucuronide + Uridine 5'-diphosphate (experimental data; R02902)
Estradiol + Uridine diphosphate glucuronic acid = 17-beta-Estradiol-3-glucuronide + Uridine 5'-diphosphate (experimental data; R03091)
Etiocholanolone + Uridine diphosphate glucuronic acid = Etiocholanolone glucuronide + Uridine 5'-diphosphate (experimental data; R04352)
2-Methoxyestrone + Uridine diphosphate glucuronic acid = 2-Methoxyestrone 3-glucuronide + Uridine 5'-diphosphate (experimental data; R04353)
reaction R04354 (experimental data)
reaction R04683 (experimental data)
reaction R07106 (experimental data)
reaction R08259 (experimental data)
reaction R08261 (experimental data)
reaction R08262 (experimental data)
reaction R08263 (experimental data)
reaction R08615 (experimental data)
reaction R09426 (experimental data)
reaction R09427 (experimental data)
Uridine diphosphate glucuronic acid + Acceptor = Uridine 5'-diphosphate + Acceptor beta-D-glucuronoside (experimental data; R09428)

## Associated metabolites
2-Methoxyestrone; Androsterone; Bilirubin; Estrone; Estradiol; Estriol; Testosterone; Uridine 5'-diphosphate; 2-Methoxyestradiol; Etiocholanolone; 3-Methoxy-4-hydroxyphenylglycol glucuronide; Valproic acid glucuronide; Uridine diphosphate glucuronic acid; Cotinine glucuronide; trans-3-Hydroxycotinine glucuronide; Nicotine glucuronide; all-trans-Retinoic acid; Isovalerylglucuronide; Lithocholate 3-O-glucuronide; Cholic acid glucuronide; Glycochenodeoxycholic acid 3-glucuronide; Deoxycholic acid 3-glucuronide; Androsterone glucuronide; Testosterone sulfate; Retinoyl b-glucuronide; Testosterone glucuronide; Bilirubin diglucuronide; 2-Methoxyestrone 3-glucuronide; Estrone glucuronide; Etiocholanolone glucuronide; Codeine; 5-alpha-Dihydrotestosterone glucuronide; 17-beta-Estradiol-3-glucuronide; 2-Methoxy-estradiol-17b 3-glucuronide; Estriol-16-Glucuronide; 1-Salicylate glucuronide; 4-Hydroxyandrostenedione glucuronide; 17-beta-Estradiol glucuronide; Pregnanediol 3-O-glucuronide; Indoxyl glucuronide; Cortolone-3-glucuronide; 3,17-Androstanediol glucuronide; 17-alpha-Estradiol-3-glucuronide; Phenethylamine glucuronide; Benzoyl glucuronide (Benzoic acid); Thyroxine glucuronide; Dehydroisoandrosterone 3-glucuronide; Tyramine glucuronide; Dopamine glucuronide; Cholesterol glucuronide; Palmitoyl glucuronide; Bilirubin glucuronide; Estriol-17-glucuronide; Ketoprofen glucuronide; Estriol-3-glucuronide; Epinephrine glucuronide; 6-Dehydrotestosterone glucuronide; 11-Oxo-androsterone glucuronide; 3-alpha-Androstanediol glucuronide; Retinyl beta-glucuronide; Dextrorphan O-glucuronide; 25-Hydroxyvitamin D2-25-glucuronide; Ibuprofen glucuronide; Vitamin D2 3-glucuronide; Aldosterone 18-glucuronide; Triiodothyronine glucuronide; Octanoylglucuronide; Dehydroepiandrosterone 3-glucuronide; 2-Phenylethanol glucuronide; 11-beta-Hydroxyandrosterone-3-glucuronide; 3-alpha,20-alpha-Dihydroxy-5-beta-pregnane 3-glucuronide; 15-Hydroxynorandrostene-3,17-dione glucuronide; Cholestane-3,7,12,25-tetrol-3-glucuronide; Estriol 3-sulfate 16-glucuronide; Tetrahydroaldosterone-3-glucuronide; 17-Hydroxyandrostane-3-glucuronide; 25-Hydroxyvitamin D2 25-(beta-glucuronide); (23S)-23,25-dihdroxy-24-oxovitamine D3 23-(beta-glucuronide); 6-Hydroxy-5-methoxyindole glucuronide; 5-Hydroxy-6-methoxyindole glucuronide; 11-Hydroxyprogesterone 11-glucuronide; 3-alpha-hydroxy-5-alpha-androstane-17-one 3-D-glucuronide; 2,2,2-Trichloroethanol; Trichloroethanol glucuronide; SN-38; SN38 glucuronide; Codeine-6-glucuronide; Morphine; Morphine-3-glucuronide; Morphine-6-glucuronide; Water; D-Glucuronic acid; 4-(Methylnitrosamino)-1-(3-pyridyl)-1-butanol; 4-(Methylnitrosamino)-1-(3-pyridyl)-1-butanol glucuronide; NNAL-N-glucuronide

## Pathways
Ascorbate and aldarate metabolism (map00053); Chemical carcinogenesis - DNA adducts (map05204); Drug metabolism - cytochrome P450 (map00982); Drug metabolism - other enzymes (map00983); Metabolism of xenobiotics by cytochrome P450 (map00980); Pentose and glucuronate interconversions (map00040); Porphyrin and chlorophyll metabolism (map00860); Retinol metabolism (map00830); Starch and sucrose metabolism (map00500); Steroid hormone biosynthesis (map00140)

## Gene Ontology
Biological process: cellular glucuronidation
Cellular component: integral to membrane
Function: catalytic activity; transferase activity; transferase activity, transferring glycosyl groups; transferase activity, transferring hexosyl groups
Molecular function: glucuronosyltransferase activity
Process: metabolic process

## References
PMID 14702039, PMID 15815621, PMID 15489334, PMID 12975309

Protein: UDP-glucuronosyltransferase 2A3 (gene UGT2A3, UniProt Q6UWM9, HMDBP07348, locus 4q13.2); also called UDPGT 2A3